2-(acetylamino)-4-O-(2-amino-2-deoxy-beta-D-glucopyranosyl)-2-deoxy-beta-D-glucopyranose (cpd23326) in ModelSEED biochemistry

formula C14H27N2O10, charge 1, mass 382.0; SMILES CC(=O)N[C@H]1[C@H](O[C@H]2[C@H](O)[C@@H]([NH3+])C(O)O[C@@H]2CO)O[C@H](CO)[C@@H](O)[C@@H]1O; InChIKey BXVPZDGOKHWNAM-UEVOBBHASA-O

Synonyms: 2-acetamido-2-deoxy-beta-D-glucopyranosyl-(1->4)-2-azaniumyl-2-deoxy-D-glucopyranose; 4-O-(2-acetamido-2-deoxy-beta-D-glucopyranosyl)-2-azaniumyl-2-deoxy-D-glucopyranose; 4-O-(N-acetyl-beta-D-glucosaminyl)-D-glucosamine; N-monoacetylchitobiose; CPD-12274; N-acetyl-beta-D-glucosaminyl-(1->4)-D-glucosamine; N-monoacetylchitobiose(1+)

MetaCyc CPD-12274; ChEBI 59910

Formed in:
- H2O [inside] + ATP [inside] + 2-(acetylamino)-4-O-(2-amino-2-deoxy-beta-D-glucopyranosyl)-2-deoxy-beta-D-glucopyranose [outside] => ADP [inside] + Phosphate [inside] + H+ [inside] + 2-(acetylamino)-4-O-(2-amino-2-deoxy-beta-D-glucopyranosyl)-2-deoxy-beta-D-glucopyranose [inside] (rxn18497, EC 3.6.3.18)
- H2O + Chitobiose <=> Acetate + 2-(acetylamino)-4-O-(2-amino-2-deoxy-beta-D-glucopyranosyl)-2-deoxy-beta-D-glucopyranose (rxn19294, EC 3.5.1.105)
Consumed in:
- H2O + 2-(acetylamino)-4-O-(2-amino-2-deoxy-beta-D-glucopyranosyl)-2-deoxy-beta-D-glucopyranose <=> Acetate + 2-amino-4-O-(2-amino-2-deoxy-beta-D-glucopyranosyl)-2-deoxy-beta-D-glucopyranose (rxn23059, EC 3.5.1.-)